Reaction: UDP-N-acetyl-beta-L-fucosamine (MNXM1100373) + H(+) (MNXM1) + NH4(+) (MNXM729302) = UDP-2,6-dideoxy-2-acetamidino-beta-L-galactose (MNXM1100800) + H2O (WATER)
Mass and charge balanced.

The same reaction in each source database:
- MetaCyc: UDP-N-acetyl-beta-L-fucosamine + ammonium => UDP-2,6-dideoxy-2-acetamidino-beta-L-galactose + H2O
- ModelSEED: NH3 + UDP-N-acetyl-beta-L-fucosamine = H2O + UDP-2,6-dideoxy-2-acetamidino-beta-L-galactose

Names: UDP-N-acetyl-beta-L-fucosamine amidotransferase
EC numbers: 3.5.3
Source identifiers: MetaCyc RXN-14782, ModelSEED rxn48139
MetaNetX MNXR118920
